Organism: Helicobacter hepaticus (strain ATCC 51449 / 3B1)

Sub-pathway: L-seryl-tRNA(Sec) from L-serine and tRNA(Sec)
Step 1 of 1: Serine--tRNA ligase, gene serS (HH_1490), UniProt Q7VG34, EC 6.1.1.11
  tRNA(Ser) + L-serine + ATP = L-seryl-tRNA(Ser) + AMP + diphosphate + H(+) [RHEA:12292]
  tRNA(Sec) + L-serine + ATP = L-seryl-tRNA(Sec) + AMP + diphosphate + H(+) [RHEA:42580]
  Location: Cytoplasm
  Evidence for the pathway: by sequence model

Sub-pathway: selenocysteinyl-tRNA(Sec) from L-seryl-tRNA(Sec) (bacterial route)
Step 1 of 1: L-seryl-tRNA(Sec) selenium transferase, gene selA (HH_0740), UniProt Q7VI68, EC 2.9.1.1
  L-seryl-tRNA(Sec) + selenophosphate + H(+) = L-selenocysteinyl-tRNA(Sec) + phosphate [RHEA:22728]
  Cofactors: pyridoxal 5'-phosphate
  Location: Cytoplasm
  Function: Converts seryl-tRNA(Sec) to selenocysteinyl-tRNA(Sec) required for selenoprotein biosynthesis.
  Evidence for the pathway: by sequence model

Pathway: selenocysteinyl-tRNA(Sec) biosynthesis (aminoacyl-trna biosynthesis) in Helicobacter hepaticus (strain ATCC 51449 / 3B1).
